Organism: Homo sapiens

Complexes listed under this subunit:
IL7 x2, [this subunit] x2 [PDB; PDB:3di2, PDB:3di3]
[this subunit] x2 [PDB; PDB:3up1, PDB:6p67, PDB:7opb]
TSLPR: [this subunit], TSLP, CRLF2 [CellPhoneDB, PDB; PDB:5j11]
[this subunit], CRLF2 [CellChatDB, Cellinker, Guide2Pharma, ICELLNET; PMID 11418668]

Subunit: IL7R